POLR2J3: pathway-derived functional interactions
Reactome functional interaction network. Organism: Homo sapiens.

- POLR2J3 is acted on by [expression control] EP300, JUND, TAF1, TAL1, TBP, ZBTB7A.